Regulon: L10_leader regulon
Species: Clostridium sp. OhILAs
Database: RegPrecise 3
Biological process: Ribosome biogenesis
Regulator family: RF00557
Regulog: L10_leader - Clostridiaceae
Regulator type: RNA regulatory element
Size: 2 genes in 1 operons
Method: comparative genomics reconstruction; positions are relative to the first gene's start codon

Regulated operons:
- rplJ-rplL. Element: TAAAAATGAATATTT... at -183 (score 50.1). Genes: rplJ (Clos_0482): LSU ribosomal protein L10p (P0); rplL (Clos_0483): LSU ribosomal protein L7/L12 (P1/P2).
